Glycan: (Gal)4 (GlcNAc)6 (LFuc)5 (Man)3
KEGG glycan G07128

Properties:
Mass: 3102.9
Composition: (Gal)4 (GlcNAc)6 (LFuc)5 (Man)3

Cross-references:
CCSD
GlyTouCan: G00606LX
JCGGDB: JCGG-STR012974
